MNXR151791: sulfite dehydrogenase (cytochrome)

Reaction: 2 Ferricytochrome c + sulfite + H2O = sulfate + 2 Ferricytochrome c
Not balanced or not checked.
EC numbers: 1.8.2.1 (sulfite dehydrogenase (cytochrome))

The same reaction in each source database:
- SABIO-RK 946: H2O + 2 Ferricytochrome c + Sulfite = Sulfate + 2 Ferrocytochrome c
